Organism: Homo sapiens
Source: miRTarBase
Content: experimentally tested microRNA to target interactions; genes are those of the organism named

Weak evidence from HITS-CLIP, PMID 19536157 (2):
FXN PHF8

Weak evidence from HITS-CLIP, PMID 23313552 (1):
- CCDC80 (coiled-coil domain containing 80)

Weak evidence from HITS-CLIP, PMID 23824327 (9):
E2F2 FMC1-LUC7L2 LUC7L2 OCIAD2 ODR4 PRECSIT SNRNP48 VTA1 ZNF384

Weak evidence from PAR-CLIP, HITS-CLIP, PMID 21572407 (1):
- FGF2 (fibroblast growth factor 2)

Weak evidence from PAR-CLIP, PMID 20371350 (6):
DDIT4, EFHD2, MBNL1, SKI, SLC38A12, ZNF391

Weak evidence from PAR-CLIP, PMID 21572407 (9):
AASDHPPT, ATP5MJ, BLOC1S6, CEP55, CLIP1, GOLIM4, PAIP1, STC2, ZNF585B

Weak evidence from PAR-CLIP, PMID 22012620 (6):
BIRC5, DDAH1, ETNK1, HSD17B12, TAF1D, TMEM18

Weak evidence from PAR-CLIP, PMID 22100165 (4):
COL4A5, ARL15, CCDC59, SOD2

Weak evidence from PAR-CLIP, PMID 22291592 (3):
ID2, RGS17, UNC5C

Weak evidence from PAR-CLIP, PMID 23446348 (6):
- IKBKE-AS1 (IKBKE antisense RNA 1)
- KCTD12 (potassium channel tetramerization domain containing 12)
- TRMT10B (tRNA methyltransferase 10B)
- RIMS3 (regulating synaptic membrane exocytosis 3)
- TRIM72 (tripartite motif containing 72)
- CREBZF (CREB/ATF bZIP transcription factor)

Weak evidence from PAR-CLIP, PMID 23592263 (20):
- PNRC1 (proline rich nuclear receptor coactivator 1)
- TAB2 (TGF-beta activated kinase 1 (MAP3K7) binding protein 2)
- TEX9 (testis expressed 9)
- DYRK3 (dual specificity tyrosine phosphorylation regulated kinase 3)
- SLC16A1 (solute carrier family 16 member 1)
- HLA-B (major histocompatibility complex, class I, B)
- WNK2 (WNK lysine deficient protein kinase 2)
- AFF4 (ALF transcription elongation factor 4)
- MAP9 (microtubule associated protein 9)
- BZW1 (basic leucine zipper and W2 domains 1)
- FOXK2 (forkhead box K2)
- ZXDB (zinc finger X-linked duplicated B)
- RGMB (repulsive guidance molecule BMP co-receptor b)
- GOLGA8B (golgin A8 family member B)
- PTPRJ (protein tyrosine phosphatase receptor type J)
- ZFP91 (ZFP91 zinc finger protein, atypical E3 ubiquitin ligase)
- H2BC12 (H2B clustered histone 12)
- SGPL1 (sphingosine-1-phosphate lyase 1)
- MTRF1L (mitochondrial translation release factor 1 like)
- UCK2 (uridine-cytidine kinase 2)

Weak evidence from PAR-CLIP, PMID 24398324 (2):
- GGA3 (golgi associated, gamma adaptin ear containing, ARF binding protein 3)
- LITAF (lipopolysaccharide induced TNF factor)

Weak evidence from PAR-CLIP, PMID 26701625 (6):
LASP1 TRAF7 HGS KHNYN PPP1R1C RAB5C

Weak evidence from PAR-CLIP, PMID 27292025 (7):
ACER2 IL31RA MCCC2 MLF2 NOL10 SYNGR2 ZDHHC24

microRNA: hsa-miR-936
